iAF1260: genome-scale metabolic model of Escherichia coli str. K-12 substr. MG1655
A model in the BiGG Models knowledgebase.

The model has 2382 reactions, 1668 metabolites and 1260 genes. Metabolites by compartment: cytosol 951, periplasm 418, extracellular space 299.

Subsystems (reactions, genes):
- Transport, Inner Membrane: 307, 232
- Extracellular exchange: 299, 0
- Transport, Outer Membrane Porin: 247, 4
- Glycerophospholipid Metabolism: 225, 20
- Alternate Carbon Metabolism: 182, 161
- Cofactor and Prosthetic Group Biosynthesis: 162, 139
- Cell Envelope Biosynthesis: 134, 53
- Nucleotide Salvage Pathway: 130, 66
- Inorganic Ion Transport and Metabolism: 105, 74
- Lipopolysaccharide Biosynthesis / Recycling: 68, 47
- Oxidative Phosphorylation: 52, 94
- Arginine and Proline Metabolism: 44, 39
- Membrane Lipid Metabolism: 42, 15
- Transport, Outer Membrane: 39, 25
- Murein Recycling: 38, 28
- Purine and Pyrimidine Biosynthesis: 24, 22
- Unassigned: 24, 32
- Tyrosine, Tryptophan, and Phenylalanine Metabolism: 22, 24
- Glycolysis/Gluconeogenesis: 22, 32
- tRNA Charging: 20, 22
- Threonine and Lysine Metabolism: 18, 19
- Valine, Leucine, and Isoleucine Metabolism: 15, 16
- Murein Biosynthesis: 15, 9
- Methionine Metabolism: 14, 14
- Glycine and Serine Metabolism: 14, 15
- Nitrogen Metabolism: 13, 16
- Cysteine Metabolism: 13, 24
- Citric Acid Cycle: 13, 22
- Alanine and Aspartate Metabolism: 10, 11
- Histidine Metabolism: 10, 9
- Pentose Phosphate Pathway: 10, 13
- Pyruvate Metabolism: 9, 36
- Methylglyoxal Metabolism: 8, 8
- Anaplerotic Reactions: 8, 10
- Folate Metabolism: 6, 8
- Intracellular demand: 5, 0
- Glutamate Metabolism: 4, 7
- Glyoxylate Metabolism: 4, 4
- Biomass and maintenance functions: 3, 2
- Glutamate metabolism: 2, 4
- tRNA charging: 2, 2

Biomass reaction E. coli biomass objective function (iAF1260) - core - with 59.81 GAM estimate: 0.000223 10-Formyltetrahydrofolate [cytosol] + 0.000223 2-Octaprenyl-6-hydroxyphenol [cytosol] + 0.5137 L-Alanine [cytosol] + 0.000223 S-Adenosyl-L-methionine [cytosol] + 0.2958 L-Arginine [cytosol] + 0.2411 L-Asparagine [cytosol] + 0.2411 L-Aspartate [cytosol] + 59.984 ATP [cytosol] + 0.004737 Calcium [cytosol] + 0.004737 Chloride [cytosol] + 0.000576 Coenzyme A [cytosol] + 0.003158 Co2+ [cytosol] + 0.1335 CTP [cytosol] + 0.003158 Copper [cytosol] + 0.09158 L-Cysteine [cytosol] + 0.02617 DATP [cytosol] + 0.02702 DCTP [cytosol] + 0.02702 DGTP [cytosol] + 0.02617 DTTP [cytosol] + 0.000223 Flavin adenine dinucleotide oxidized [cytosol] + 0.007106 Fe2+ [cytosol] + 0.007106 Iron (Fe3+) [cytosol] + 0.2632 L-Glutamine [cytosol] + 0.2632 L-Glutamate [cytosol] + 0.6126 Glycine [cytosol] + 0.2151 GTP [cytosol] + 54.462 H2O [cytosol] + 0.09474 L-Histidine [cytosol] + 0.2905 L-Isoleucine [cytosol] + 0.1776 Potassium [cytosol] + 0.01945 KDO(2)-lipid IV(A) [extracellular space] + 0.4505 L-Leucine [cytosol] + 0.3432 L-Lysine [cytosol] + 0.1537 L-Methionine [cytosol] + 0.007895 Magnesium [cytosol] + 0.000223 5,10-Methylenetetrahydrofolate [cytosol] + 0.003158 Manganese [cytosol] + 0.003158 Molybdate [cytosol] + 0.01389 Two disacharide linked murein units, pentapeptide crosslinked tetrapeptide (A2pm->D-ala) (middle of chain) [periplasm] + 0.001831 Nicotinamide adenine dinucleotide [cytosol] + 0.000447 Nicotinamide adenine dinucleotide phosphate [cytosol] + 0.011843 Ammonium [cytosol] + 0.02233 Phosphatidylethanolamine (dihexadecanoyl, n-C16:0) [cytosol] + 0.04148 Phosphatidylethanolamine (dihexadecanoyl, n-C16:0) [periplasm] + 0.02632 Phosphatidylethanolamine (dihexadec-9enoyl, n-C16:1) [cytosol] + 0.04889 Phosphatidylethanolamine (dihexadec-9enoyl, n-C16:1) [periplasm] + 0.1759 L-Phenylalanine [cytosol] + 0.000223 Protoheme [cytosol] + 0.2211 L-Proline [cytosol] + 0.000223 Pyridoxal 5'-phosphate [cytosol] + 0.000223 Riboflavin [cytosol] + 0.2158 L-Serine [cytosol] + 0.000223 Siroheme [cytosol] + 0.003948 Sulfate [cytosol] + 0.000223 5,6,7,8-Tetrahydrofolate [cytosol] + 0.000223 Thiamine diphosphate [cytosol] + 0.2537 L-Threonine [cytosol] + 0.05684 L-Tryptophan [cytosol] + 0.1379 L-Tyrosine [cytosol] + 5.5e-05 Undecaprenyl diphosphate [cytosol] + 0.1441 UTP [cytosol] + 0.4232 L-Valine [cytosol] + 0.003158 Zinc [cytosol] => 59.81 ADP [cytosol] + 59.81 H+ [cytosol] + 59.806 Phosphate [cytosol] + 0.7739 Diphosphate [cytosol]